EC 3.4.21.B61 (BRENDA)

Protein in Homo sapiens: TMPRSS11D (O60235) [Sielaff 2011]
Substrates and products in Homo sapiens: D-cyclohexylalanine-Pro-Arg-AMC + H2O -> D-cyclohexylalanine-Pro-Arg + 7-amino-4-methylcoumarin [Sielaff 2011]
Inhibitors (-) in Homo sapiens: 5-oxo-N-(phenylmethanesulfonyl)-5-(piperazin-1-yl)-D-norvalyl-N-[(4-carbamimidoylphenyl)methyl]-L-prolinamide [Sielaff 2011]; 5-oxo-N-(phenylmethanesulfonyl)-5-[4-(pyrimidin-2-yl)piperazin-1-yl]-D-norvalyl-N-[(4-carbamimidoylphenyl)methyl]-L-prolinamide [Sielaff 2011]; 5-[4-[(benzyloxy)carbonyl]piperazin-1-yl]-5-oxo-N-(phenylmethanesulfonyl)-D-norvalyl-N-[(4-carbamimidoylphenyl)methyl]-L-prolinamide [Sielaff 2011]; benzyl 4-[(3R)-4-[(2S)-2-[[(4-carbamimidoylphenyl)methyl]carbamoyl]pyrrolidin-1-yl]-4-oxo-3-[(phenylmethanesulfonyl)amino]butanoyl]piperazine-1-carboxylate [Sielaff 2011]; N-(phenylmethanesulfonyl)-4-carbamimidoyl-D-phenylalanyl-N-[(4-carbamimidoylphenyl)methyl]-L-prolinamide [Sielaff 2011]; N-(phenylmethanesulfonyl)-4-cyano-D-phenylalanyl-N-[(4-carbamimidoylphenyl)methyl]-L-prolinamide [Sielaff 2011]; N-(phenylmethanesulfonyl)-D-alpha-aspartyl-N-[(4-carbamimidoylphenyl)methyl]-L-prolinamide [Sielaff 2011]; N-(phenylmethanesulfonyl)-D-cyclohexylalanyl-N-[(4-carbamimidoylphenyl)methyl]-L-prolinamide [Sielaff 2011]; N-(phenylmethanesulfonyl)-D-leucyl-N-[(4-carbamimidoylphenyl)methyl]-L-prolinamide [Sielaff 2011]; N-(phenylmethanesulfonyl)-D-phenylalanyl-N-[(4-carbamimidoylphenyl)methyl]-L-prolinamide [Sielaff 2011]; N-(phenylmethanesulfonyl)-D-valyl-N-[(4-carbamimidoylphenyl)methyl]-L-prolinamide [Sielaff 2011]; N-[(4-carbamimidoylphenyl)methyl]-1-[(2R)-4-(morpholin-4-yl)-4-oxo-2-[(phenylmethanesulfonyl)amino]butanoyl]-L-prolinamide [Sielaff 2011]; N-[(4-carbamimidoylphenyl)methyl]-1-[(2R)-4-oxo-2-[(phenylmethanesulfonyl)amino]-4-[4-(propan-2-yl)piperazin-1-yl]butanoyl]-L-prolinamide [Sielaff 2011]; N-[(4-carbamimidoylphenyl)methyl]-1-[(2R)-4-oxo-2-[(phenylmethanesulfonyl)amino]-4-[4-(pyrimidin-2-yl)piperazin-1-yl]butanoyl]-L-prolinamide [Sielaff 2011]; N-[(4-carbamimidoylphenyl)methyl]-1-[(2R)-4-[4-(3,5-dimethylphenyl)piperazin-1-yl]-4-oxo-2-[(phenylmethanesulfonyl)amino]butanoyl]-L-prolinamide [Sielaff 2011]; N2-(phenylmethanesulfonyl)-D-arginyl-N-[(4-carbamimidoylphenyl)methyl]-L-2-aminobutanoylamide [Sielaff 2011]; N2-(phenylmethanesulfonyl)-D-arginyl-N-[(4-carbamimidoylphenyl)methyl]-L-alaninamide [Sielaff 2011]; N2-(phenylmethanesulfonyl)-D-arginyl-N-[(4-carbamimidoylphenyl)methyl]-L-argininamide [Sielaff 2011]; N2-(phenylmethanesulfonyl)-D-arginyl-N-[(4-carbamimidoylphenyl)methyl]-L-isoleucinamide [Sielaff 2011]; N2-(phenylmethanesulfonyl)-D-arginyl-N-[(4-carbamimidoylphenyl)methyl]-L-leucinamide [Sielaff 2011]
Inhibitors (-) in Homo sapiens: N2-(phenylmethanesulfonyl)-D-arginyl-N-[(4-carbamimidoylphenyl)methyl]-L-norvalinamide (inhibitor suppresses replication of H1 and H3 influenza viruses in a HAT-expressing MDCK cell model) [Sielaff 2011]; N2-(phenylmethanesulfonyl)-D-arginyl-N-[(4-carbamimidoylphenyl)methyl]-L-phenylalaninamide [Sielaff 2011]; N2-(phenylmethanesulfonyl)-D-arginyl-N-[(4-carbamimidoylphenyl)methyl]-L-prolinamide [Sielaff 2011]; N2-(phenylmethanesulfonyl)-D-arginyl-N-[(4-carbamimidoylphenyl)methyl]-L-serinamide [Sielaff 2011]; N2-(phenylmethanesulfonyl)-D-arginyl-N-[(4-carbamimidoylphenyl)methyl]-L-valinamide [Sielaff 2011]; N2-(phenylmethanesulfonyl)-D-arginyl-N1-[(4-carbamimidoylphenyl)methyl]-L-aspartamide [Sielaff 2011]; N2-(phenylmethanesulfonyl)-D-arginyl-N6-[(benzyloxy)carbonyl]-N-[(4-carbamimidoylphenyl)methyl]-L-lysinamide [Sielaff 2011]; N2-(phenylmethanesulfonyl)-D-homoarginyl-N-[(4-carbamimidoylphenyl)methyl]-L-prolinamide [Sielaff 2011]; N2-(phenylmethanesulfonyl)-D-homophenylalanyl-N-[(4-carbamimidoylphenyl)methyl]-L-prolinamide [Sielaff 2011]; N2-(phenylmethanesulfonyl)-D-lysyl-N-[(4-carbamimidoylphenyl)methyl]-L-prolinamide [Sielaff 2011]; N2-(phenylmethanesulfonyl)-N-tert-butoxy-D-asparaginyl-N-[(4-carbamimidoylphenyl)methyl]-L-prolinamide [Sielaff 2011]; N2-(phenylmethanesulfonyl)-N6-(benzyloxycarbonyl)-D-lysyl-N-[(4-carbamimidoylphenyl)methyl]-L-prolinamide [Sielaff 2011]; N2-(phenylmethanesulfonyl)-O-(tert-butyl)-D-glutamyl-N-[(4-carbamimidoylphenyl)methyl]-L-prolinamide [Sielaff 2011]; tert-butyl N2-(phenylmethanesulfonyl)-D-arginyl-N-[(4-carbamimidoylphenyl)methyl]-L-alpha-asparaginate [Sielaff 2011]
Ki in Homo sapiens: 0.000013 mM for N2-(phenylmethanesulfonyl)-D-homoarginyl-N-[(4-carbamimidoylphenyl)methyl]-L-prolinamide (pH 9.5, temperature not specified in the publication) [Sielaff 2011]; 0.000014 mM for N2-(phenylmethanesulfonyl)-D-arginyl-N-[(4-carbamimidoylphenyl)methyl]-L-2-aminobutanoylamide (pH 9.5, temperature not specified in the publication) [Sielaff 2011]; 0.000015 mM for N2-(phenylmethanesulfonyl)-D-arginyl-N-[(4-carbamimidoylphenyl)methyl]-L-norvalinamide (pH 9.5, temperature not specified in the publication) [Sielaff 2011]; 0.000017 mM for 5-oxo-N-(phenylmethanesulfonyl)-5-[4-(pyrimidin-2-yl)piperazin-1-yl]-D-norvalyl-N-[(4-carbamimidoylphenyl)methyl]-L-prolinamide (pH 9.5, temperature not specified in the publication) [Sielaff 2011]; 0.000019 mM for N2-(phenylmethanesulfonyl)-D-arginyl-N-[(4-carbamimidoylphenyl)methyl]-L-prolinamide (pH 9.5, temperature not specified in the publication) [Sielaff 2011]; 0.000022 mM for N2-(phenylmethanesulfonyl)-D-arginyl-N-[(4-carbamimidoylphenyl)methyl]-L-valinamide (pH 9.5, temperature not specified in the publication) [Sielaff 2011]; 0.000023 mM for N2-(phenylmethanesulfonyl)-D-arginyl-N-[(4-carbamimidoylphenyl)methyl]-L-isoleucinamide (pH 9.5, temperature not specified in the publication) [Sielaff 2011]; 0.00003 mM for N2-(phenylmethanesulfonyl)-D-arginyl-N-[(4-carbamimidoylphenyl)methyl]-L-alaninamide (pH 9.5, temperature not specified in the publication) [Sielaff 2011]; 0.000034 mM for N2-(phenylmethanesulfonyl)-D-arginyl-N-[(4-carbamimidoylphenyl)methyl]-L-serinamide (pH 9.5, temperature not specified in the publication) [Sielaff 2011]; 0.000034 mM for N2-(phenylmethanesulfonyl)-D-arginyl-N6-[(benzyloxy)carbonyl]-N-[(4-carbamimidoylphenyl)methyl]-L-lysinamide (pH 9.5, temperature not specified in the publication) [Sielaff 2011]; 0.000036 mM for N2-(phenylmethanesulfonyl)-O-(tert-butyl)-D-glutamyl-N-[(4-carbamimidoylphenyl)methyl]-L-prolinamide (pH 9.5, temperature not specified in the publication) [Sielaff 2011]; 0.000038 mM for 5-[4-[(benzyloxy)carbonyl]piperazin-1-yl]-5-oxo-N-(phenylmethanesulfonyl)-D-norvalyl-N-[(4-carbamimidoylphenyl)methyl]-L-prolinamide (pH 9.5, temperature not specified in the publication) [Sielaff 2011]; 0.000038 mM for N2-(phenylmethanesulfonyl)-N-tert-butoxy-D-asparaginyl-N-[(4-carbamimidoylphenyl)methyl]-L-prolinamide (pH 9.5, temperature not specified in the publication) [Sielaff 2011]; 0.00004 mM for N2-(phenylmethanesulfonyl)-D-lysyl-N-[(4-carbamimidoylphenyl)methyl]-L-prolinamide (pH 9.5, temperature not specified in the publication) [Sielaff 2011]
Ki in Homo sapiens: 0.000043 mM for N-[(4-carbamimidoylphenyl)methyl]-1-[(2R)-4-oxo-2-[(phenylmethanesulfonyl)amino]-4-[4-(pyrimidin-2-yl)piperazin-1-yl]butanoyl]-L-prolinamide (pH 9.5, temperature not specified in the publication) [Sielaff 2011]; 0.000047 mM for N2-(phenylmethanesulfonyl)-D-arginyl-N-[(4-carbamimidoylphenyl)methyl]-L-leucinamide (pH 9.5, temperature not specified in the publication) [Sielaff 2011]; 0.000053 mM for N2-(phenylmethanesulfonyl)-N6-(benzyloxycarbonyl)-D-lysyl-N-[(4-carbamimidoylphenyl)methyl]-L-prolinamide (pH 9.5, temperature not specified in the publication) [Sielaff 2011]; 0.000057 mM for N2-(phenylmethanesulfonyl)-D-arginyl-N-[(4-carbamimidoylphenyl)methyl]-L-phenylalaninamide (pH 9.5, temperature not specified in the publication) [Sielaff 2011]; 0.000063 mM for N2-(phenylmethanesulfonyl)-D-homophenylalanyl-N-[(4-carbamimidoylphenyl)methyl]-L-prolinamide (pH 9.5, temperature not specified in the publication) [Sielaff 2011]; 0.000068 mM for 5-oxo-N-(phenylmethanesulfonyl)-5-(piperazin-1-yl)-D-norvalyl-N-[(4-carbamimidoylphenyl)methyl]-L-prolinamide (pH 9.5, temperature not specified in the publication) [Sielaff 2011]; 0.000073 mM for N-[(4-carbamimidoylphenyl)methyl]-1-[(2R)-4-[4-(3,5-dimethylphenyl)piperazin-1-yl]-4-oxo-2-[(phenylmethanesulfonyl)amino]butanoyl]-L-prolinamide (pH 9.5, temperature not specified in the publication) [Sielaff 2011]; 0.000076 mM for N-(phenylmethanesulfonyl)-D-valyl-N-[(4-carbamimidoylphenyl)methyl]-L-prolinamide (pH 9.5, temperature not specified in the publication) [Sielaff 2011]; 0.000098 mM for N-(phenylmethanesulfonyl)-D-phenylalanyl-N-[(4-carbamimidoylphenyl)methyl]-L-prolinamide (pH 9.5, temperature not specified in the publication) [Sielaff 2011]; 0.000108 mM for N-(phenylmethanesulfonyl)-D-cyclohexylalanyl-N-[(4-carbamimidoylphenyl)methyl]-L-prolinamide (pH 9.5, temperature not specified in the publication) [Sielaff 2011]; 0.00012 mM for N-(phenylmethanesulfonyl)-D-leucyl-N-[(4-carbamimidoylphenyl)methyl]-L-prolinamide (pH 9.5, temperature not specified in the publication) [Sielaff 2011]; 0.000135 mM for benzyl 4-[(3R)-4-[(2S)-2-[[(4-carbamimidoylphenyl)methyl]carbamoyl]pyrrolidin-1-yl]-4-oxo-3-[(phenylmethanesulfonyl)amino]butanoyl]piperazine-1-carboxylate (pH 9.5, temperature not specified in the publication) [Sielaff 2011]; 0.000168 mM for N-(phenylmethanesulfonyl)-4-carbamimidoyl-D-phenylalanyl-N-[(4-carbamimidoylphenyl)methyl]-L-prolinamide (pH 9.5, temperature not specified in the publication) [Sielaff 2011]
Ki in Homo sapiens: 0.000183 mM for N-[(4-carbamimidoylphenyl)methyl]-1-[(2R)-4-(morpholin-4-yl)-4-oxo-2-[(phenylmethanesulfonyl)amino]butanoyl]-L-prolinamide (pH 9.5, temperature not specified in the publication) [Sielaff 2011]; 0.00021 mM for N-[(4-carbamimidoylphenyl)methyl]-1-[(2R)-4-oxo-2-[(phenylmethanesulfonyl)amino]-4-[4-(propan-2-yl)piperazin-1-yl]butanoyl]-L-prolinamide (pH 9.5, temperature not specified in the publication) [Sielaff 2011]; 0.000311 mM for N-(phenylmethanesulfonyl)-4-cyano-D-phenylalanyl-N-[(4-carbamimidoylphenyl)methyl]-L-prolinamide (pH 9.5, temperature not specified in the publication) [Sielaff 2011]; 0.000422 mM for N2-(phenylmethanesulfonyl)-D-arginyl-N1-[(4-carbamimidoylphenyl)methyl]-L-aspartamide (pH 9.5, temperature not specified in the publication) [Sielaff 2011]; 0.000457 mM for N2-(phenylmethanesulfonyl)-D-arginyl-N-[(4-carbamimidoylphenyl)methyl]-L-argininamide (pH 9.5, temperature not specified in the publication) [Sielaff 2011]; 0.000512 mM for tert-butyl N2-(phenylmethanesulfonyl)-D-arginyl-N-[(4-carbamimidoylphenyl)methyl]-L-alpha-asparaginate (pH 9.5, temperature not specified in the publication) [Sielaff 2011]; 0.001425 mM for N-(phenylmethanesulfonyl)-D-alpha-aspartyl-N-[(4-carbamimidoylphenyl)methyl]-L-prolinamide (pH 9.5, temperature not specified in the publication) [Sielaff 2011]

References:
[Sielaff 2011] Sielaff, F.; Boettcher-Friebertshaeuser, E.; Meyer, D.; Saupe, S.; Volk, I.; Garten, W.; Steinmetzer, T. Development of substrate analogue inhibitors for the human airway trypsin-like protease HAT (2011), Bioorg. Med. Chem. Lett., 21, 4860-4864 .